Rimonabant
organism not stated, Comparative Toxicogenomics Database, MeSH D000077285

Rimonabant results in increased expression of protein:
- ADIPOQ (PMID 20415685)

Rimonabant results in decreased activity of protein:
- CNR1 (PMID 26888056)

Interactions in context:
- Rimonabant binds to and affects the activity of CNR1 protein (PMID 17220538)
- Rimonabant binds to and results in decreased activity of CNR1 protein (PMID 10570211, 10700552, 11433348)
